Type: synthetic organic

Targets:
1. 5-HT6 receptor [Htr6] (antagonist; pKi 7.8-8.0; rat; PMID 9730917, 9647481)
2. 5-HT6 receptor [HTR6] (antagonist, selective; pKi 7.9-8.4; human; PMID 9730917, 9647481)

Ligand: Ro 63-0563